Curated chemical-gene interactions, Comparative Toxicogenomics Database
Organism: Gallus gallus

Effects on cell and tissue processes:
- [Thiram affects phospholipid metabolic process] which results in increased abundance of the compound, in Heart (PMID 36288636)

Compound: We 201 (MeSH C006065)
